MNXR167565: reaction in the MetaNetX namespace

Reaction: a cholesterol ester [side 1] = a cholesterol ester [side 2]
Mass and charge balanced. Transport between compartments.
Compounds:
- a cholesterol ester (MNXM1108465; chebi:17002), C28H45O2*, charge 0, SMILES [*]C(=O)O[C@H]1CC[C@@]2(C)C(=CC[C@H]3[C@@H]4CC[C@H]([C@H](C)CCCC(C)C)[C@@]4(C)CC[C@@H]32)C1

The same reaction in each source database:
- Rhea 39007: a cholesterol ester(in) = a cholesterol ester(out)
